Automatic matches of the figure's words to Homo sapiens gene names (unchecked): CD14, TLR4, RAC1

Caption: SP-R210L mediates macropinocytosis of LPS-CD14 through interaction with Rac1 resulting in endosomal LPS delivery to TLR-4 and downstream activation of NFκB. Subsequent degradation of LPS results in decrease NFκB signaling. SP-R210L-mediated macropinocytosis and signaling are sensitive to both EIPA and NSC23766. TLR-4 signaling from the cell-surface is sensitive to dynasore. Inhibition of SP-R210L expression results in formation of the SP-R210S-CD14-SR-A complex. Binding of LPS results in macropinocytosis-like internalization of the SP-R210S-CD14-SR-A complex and activation of a feed-forward inflammatory pathway that depends on activation of Rac1 by SR-A. The SP-R210S-CD14-SR-A pathway is sensitive to NSC23766 but not EIPA.
Paper: SP-R210 (Myo18A) Isoforms as Intrinsic Modulators of Macrophage Priming and Activation. Linlin Yang, et al. PLoS One. 2015;10(5):e0126576. PMC4428707, F11
Pathway figure: SP-R210 (Myo18A) Isoforms as Intrinsic Modulators of Macrophage Priming and Activation
